OptFlux repository model iAL1006: Nitrogen metabolism
Organism: an organism that the file does not name
7 reactions and 10 genes.

1. nitrite:NADP+ oxidoreductase, EC 1.7.1.3
   nitrate_NO3 + NADPH_C21H30N7O17P3 => H2O_H2O + nitrite_HNO2 + NADP(+)_C21H28N7O17P3  (cytosol)
   Genes: Pc13g11410

2. urea amidohydrolase, EC 3.5.1.5
   H2O_H2O + urea_CH4N2O => 2 NH3_H3N + CO2_CO2  (cytosol)
   Genes: Pc20g12790 or Pc16g09230

3. cyanate lyase, EC 4.2.1.104
   H2O_H2O + cyanate_CHNO => carbamate_CH3NO2  (cytosol)
   Genes: Pc21g18920

4. spontaneous conversion
   carbamate_CH3NO2 => NH3_H3N + CO2_CO2  (cytosol)

5. ammonium-hydroxide:NADP+ oxidoreductase, EC 1.7.1.4
   nitrite_HNO2 + 3 NADPH_C21H30N7O17P3 => 2 H2O_H2O + NH3_H3N + 3 NADP(+)_C21H28N7O17P3  (cytosol)
   Genes: Pc13g11420

6. nitrite:NAD+ oxidoreductase, EC 1.7.1.1
   nitrate_NO3 + NADH_C21H29N7O14P2 => H2O_H2O + nitrite_HNO2 + NAD(+)_C21H27N7O14P2  (cytosol)
   Genes: Pc21g17200

7. ethylnitronate:oxygen 2-oxidoreductase (nitrite-forming), EC 1.13.12.16
   O2_O2 + NADH_C21H29N7O14P2 + ethylnitronate_C2H4NO2 => H2O_H2O + acetaldehyde_C2H4O + nitrite_HNO2 + NAD(+)_C21H27N7O14P2  (cytosol)
   Genes: ((Pc13g07430 or Pc22g19490) or Pc22g14270) or Pc18g02290

Genes: Pc13g11410, Pc21g17200, Pc13g11420, Pc20g12790, Pc16g09230, Pc13g07430, Pc22g19490, Pc22g14270, Pc18g02290, Pc21g18920